EC 2.6.1.110: dTDP-4-dehydro-2,3,6-trideoxy-D-glucose 4-aminotransferase (BRENDA)
Reaction: dTDP-4-amino-2,3,4,6-tetradeoxy-alpha-D-erythro-hexopyranose + 2-oxoglutarate = dTDP-4-dehydro-2,3,6-trideoxy-alpha-D-hexopyranose + L-glutamate
Class: Transferases > Transferring nitrogenous groups > Transaminases
Synonyms: SpnR, TDP-4-keto-2,3,6-trideoxy-D-glucose 4-aminotransferase
KEGG pathways: Biosynthesis of secondary metabolites; Polyketide sugar unit biosynthesis
MetaCyc pathways: dTDP-alpha-D-forosamine biosynthesis

Protein in Saccharopolyspora spinosa: studied in [Hong 2008]; spnR (Q9ALN9) [Zhao 2005]
Natural substrates and products in Saccharopolyspora spinosa: TDP-4-dehydro-2,3,6-trideoxy-D-glucose + 2-oxoglutarate <=> TDP-4-amino-2,3,4,6-tetradeoxy-D-glucose + L-glutamate [Hong 2008]; dTDP-4-amino-2,3,4,6-tetradeoxy-alpha-D-erythro-hexopyranose + 2-oxoglutarate <=> dTDP-4-dehydro-2,3,6-trideoxy-alpha-D-hexopyranose + L-glutamate [Zhao 2005]
Substrates and products in Saccharopolyspora spinosa: dTDP-2,6-dideoxy-alpha-D-threo-hexopyranos-4-ulose + L-glutamate => dTDP-4-amino-2,4,6-trideoxy-alpha-D-arabino-hexopyranose + 2-oxoglutarate (in the presence of pyridoxal 5'-phosphate) [Hong 2008]; dTMP-5-amino-2,6-anhydro-1,3,4,5,7-pentadeoxy-1-phosphono-D-arabino-heptitol + 2-oxoglutarate <=> dTMP-2,6-anhydro-5-dehydro-1,3,4,7-tetradeoxy-1-phosphono-D-arabino-heptitol + L-glutamate (in the presence of pyridoxal 5'-phosphate) [Hong 2008]; TDP-4-dehydro-2,6-dideoxy-D-glucose + 2-oxoglutarate <=> TDP-4-amino-2,4,6-trideoxy-D-glucose + L-glutamate [Hong 2008]; TDP-C-4-amino-2,3,4,6-tetradeoxy-alpha-D-erythro-hexopyranose + 2-oxoglutarate -> ? [Hong 2008]
Cofactors in Saccharopolyspora spinosa: pyridoxal 5'-phosphate [Hong 2008, Zhao 2005]
Subunits in Saccharopolyspora spinosa: homodimer (2 * 43000, SDS-PAGE) [Hong 2008]; homodimer (2 * 43356, calculated from amino acid sequence) [Hong 2008]; homodimer [Zhao 2005]
Molecular weight in Saccharopolyspora spinosa: 43000 Da (2 * 43000, SDS-PAGE) [Hong 2008]; 43356 Da (2 * 43356, calculated from amino acid sequence) [Hong 2008]; 85900 Da (gel filtration) [Hong 2008]
Cloning in Saccharopolyspora spinosa: expressed in Escherichia coli BL21(DE3) cells [Hong 2008, Zhao 2005]
Purification in Saccharopolyspora spinosa: Ni-NTA column chromatography and Sephacryl S-200 gel filtration [Hong 2008, Zhao 2005]
Names used in Saccharopolyspora spinosa: SpnR [Hong 2008, Zhao 2005]; TDP-4-keto-2,3,6-trideoxy-D-glucose 4-aminotransferase [Hong 2008, Zhao 2005]

References:
[Hong 2008] Hong, L.; Zhao, Z.; Melancon III, C.; Zhang, H.; Liu, H. In vitro characterization of the enzymes involved in TDP-D-forosamine biosynthesis in the spinosyn pathway of Saccharopolyspora spinosa (2008), J. Am. Chem. Soc., 130, 4954-4967.
[Zhao 2005] Zhao, Z.; Hong, L.; Liu, H.W. Characterization of protein encoded by spnR from the spinosyn gene cluster of Saccharopolyspora spinosa: mechanistic implications for forosamine biosynthesis (2005), J. Am. Chem. Soc., 127, 7692-7693.